MetaCyc pathway: 4-hydroxycoumarin and dicoumarol biosynthesis

3 reactions in ModelSEED biochemistry, ordered through shared intermediates.

1. rxn21457 | RXN-11171.c | H+ + Malonyl-CoA + 2-hydroxybenzoyl-CoA <=> CoA + CO2 + 3-oxomelilotoyl-CoA | EC 2.3.1.-
2. rxn43612 | unnamed reaction | Malonyl-CoA + 2-hydroxybenzoyl-CoA => 2 CoA + CO2 + 4-coumarinol | EC 2.3.1.208
3. rxn42375 | unnamed reaction | Formaldehyde + H+ + 2 4-coumarinol <=> H2O + Dicumarol

Classes: Polyketide Biosynthesis; Phytoalexin Biosynthesis; Secondary Metabolite Biosynthesis